Relations of Homo sapiens CHD1L in Comparative Toxicogenomics Database, through Pathway Commons
This database curates links between chemicals and genes. Its gene-to-gene pairs are inferred by rule, often only because both genes are linked to the same chemical, so the cited papers may not show a direct effect.

CHD1L is affected by 4-(N-nitrosomethylamino)-1-(3-pyridyl)butan-1-one [PMID 19038236]; CGP 52608 [PMID 28238834]; Resveratrol [PMID 23557933]; Vincristine [PMID 23649840]; atrazine [PMID 22378314]; benzo[a]pyrene [PMID 27901495]; benzo[e]pyrene [PMID 30157460]; caffeine [PMID 35688186]; copper(II) sulfate [PMID 19549813]; cyclosporin A [PMID 20106945, 25562108]; formaldehyde [PMID 20655997, 23649840]; ivermectin [PMID 32959892]; methapyrilene [PMID 30157460]; methyl methanesulfonate [PMID 23649840]; nickel sulfate [PMID 22714537]; perfluorooctanoic acid [PMID 26879310]; quercetin [PMID 21632981]; sunitinib [PMID 31533062]; trichostatin A [PMID 24935251, 28542535]; tunicamycin [PMID 22378314]; urethane [PMID 28818685]; valproic acid [PMID 25979313].
CHD1L is in a complex with RORA.